Laminarine Metabolism in Thermotoga maritima MSB8
Subsystem of iLJ478, a genome-scale metabolic model of Thermotoga maritima MSB8. It holds 2 reactions and 3 genes.

- 14 H2O + Laminarin (n=30 repeat units, beta -1,3 glc) -> 15 Laminaribiose in the extracellular space. Laminarinase (extracellular), encoded by TM0024.
- H2O + Laminaribiose -> 2 D-Glucose in the cytosol. Laminaribiase, encoded by TM0025 or TM0076.